Organism: Homo sapiens
Source: UniProt keyword, keyword

Members (53):
1. ACACA, ACACB, BRCA1, CBR4, DEGS1, ELOVL1, ELOVL2, ELOVL3, ELOVL4, ELOVL5, ELOVL6, ELOVL7, FA2H, FADS1, FADS2, FADS2B, FADS3, FADS6, FASN, HACD1, HACD2, HACD3, HACD4, HPGDS, HSD17B8, MCAT, MECR, MGLL, MLYCD, NDUFAB1, OLAH, OXSM, PECR, PLA2G4A, PRKAA1, PRKAA2, PRKAB1, PRKAB2, PRKAG1, PRKAG2, PRKAG3, PRXL2B, PTGDS, PTGES, PTGES2, PTGES3, PTGIS, PTGS1, PTGS2, SCD
2. SCD5, TBXAS1, TECR

Category: Fatty acid biosynthesis